Reaction: 3 malonyl-CoA (MNXM1106093) + 4-coumaroyl-CoA (MNXM1363815) + 4 H(+) (MNXM1) + NADPH (MNXM738702) = isoliquiritigenin (MNXM1106769) + 3 CO2 (MNXM13) + NADP(+) (MNXM5) + 4 CoA (MNXM727276) + H2O (WATER)
Mass and charge balanced.

The same reaction in each source database:
- Rhea: 4-coumaroyl-CoA + 3 malonyl-CoA + NADPH + 4 H(+) = isoliquiritigenin + 3 CO2 + NADP(+) + 4 CoA + H2O

Names: 6'-deoxychalcone synthase
EC numbers: 2.3.1.170 (6'-deoxychalcone synthase)
Source identifiers: Rhea 10584
MetaNetX MNXR195942
